EC 1.14.13.160: (2,2,3-trimethyl-5-oxocyclopent-3-enyl)acetyl-CoA 1,5-monooxygenase (BRENDA)
Synonyms: 2-oxo-DELTA3-4,5,5-trimethylcyclopentenyl-acetyl-CoA monooxygenase, 2-oxo-DELTA3-4,5,5-trimethylcyclopentenylacetyl-CoA 1,2-monooxygenase, 2-oxo-DELTA3-4,5,5-trimethylcyclopentenylacetyl-CoA monooxygenase, OTEMO
BRENDA pathways: camphor degradation
MetaCyc pathways: (R)-camphor degradation; (S)-camphor degradation

Protein:
- no activity in Pseudomonas putida strain PaW340, Pseudomonas putida, Pseudomonas putida C1 / ATCC 17453 [Ougham 1983]
- otemo (H3JQW0); Pseudomonas putida, Pseudomonas putida ATCC 17453, Pseudomonas putida NCIMB 10007 [Leisch 2012, Kadow 2012]

Natural substrates and products:
- [(1R)-2,2,3-trimethyl-5-oxocyclopent-3-enyl]acetyl-CoA + O2 + NADPH + H+ -> [(2R)-3,3,4-trimethyl-6-oxo-3,6-dihydro-1H-pyran-2-yl]acetyl-CoA + NADP+ + H2O; Pseudomonas putida, Pseudomonas putida C1 / ATCC 17453 [Ougham 1983]

Substrates and products:
- no substrate: 2,5-diketocamphane. Less than 5% of the activity with 2-oxo-DELTA3-4,5,5-trimethylcyclopentenylacetyl-CoA is displayed with 2-oxo-DELTA3-4,5,5-trimethylcyclo-pentenylacetyl-CoA, 2-oxo-DELTA3-4,5,5-trimethylcyclopentenylacetyl-CoA (hydrolyzed), 2-oxo-DELTA3-4,5,5-trimethylcyclopentenylacetate-CoA, 2,5-diketocamphane; Pseudomonas putida, Pseudomonas putida C1 / ATCC 17453 [Ougham 1983]
- reaction of different 4-substituted cyclohexanones with small to medium substituents at the C-4 position in nearly all cases give enantiopure lactones with an excellent yield; Pseudomonas putida, Pseudomonas putida ATCC 17453 [Leisch 2012]
- (+-)-cis-bicyclo[3.2.0]hept-2-en-6-one + O2 + NADPH + H+ -> ? + NADP+ + H2O; Pseudomonas putida, Pseudomonas putida NCIMB 10007 [Kadow 2012]
- 2,3,4,5-tetramethyl-2-cyclopenten-1-one + O2 + NADPH + H+ -> ? + NADP+ + H2O (34% conversion); Pseudomonas putida, Pseudomonas putida NCIMB 10007 [Kadow 2012]
- 2-cyclohexen-1-one + O2 + NADPH + H+ -> ? + NADP+ + H2O (74% conversion); Pseudomonas putida, Pseudomonas putida NCIMB 10007 [Kadow 2012]
- 2-cyclopenten-1-one + O2 + NADPH + H+ -> ? + NADP+ + H2O (62% conversion); Pseudomonas putida [Kadow 2012]
- 2-ethylcyclopentanone + O2 + NADPH + H+ -> 6-ethyltetrahydro-2H-pyran-2-one + NADP+ + H2O (product: both enantiomers of 2-ethyl cyclohexanone are oxidized at nearly the same rate although giving a low enantiomeric ratio); Pseudomonas putida, Pseudomonas putida ATCC 17453 [Leisch 2012]
- 2-methylcyclohexanone + O2 + NADPH + H+ -> 7-methyloxepan-2-one + NADP+ + H2O; Pseudomonas putida, Pseudomonas putida ATCC 17453 [Leisch 2012]
- 2-n-hexylcyclopentanone + O2 + NADPH + H+ -> 6-hexyltetrahydro-2H-pyran-2-one + NADP+ + H2O; Pseudomonas putida, Pseudomonas putida ATCC 17453 [Leisch 2012]
- 2-oxo-DELTA3-4,5,5-trimethylcyclopentenylacetic acid + O2 + NADPH + H+ -> ? + NADP+ + H2O; Pseudomonas putida, Pseudomonas putida ATCC 17453 [Leisch 2012]
- 2-oxo-DELTA3-4,5,5-trimethylcyclopentenylacetyl-CoA + O2 + NADPH + H+ -> ? + NADP+ + H2O; Pseudomonas putida [Leisch 2012]
- 2-oxo-DELTA3-4,5,5-trimethylcyclopentenylacetyl-CoA + O2 + NADPH + H+ -> delta-lactone of 5-hydroxy-3,4,4-trimethyl-A2-pimelyl-CoA + NADP+ + H2O (specific substrate; product: monooxygenase reaction, catalysis of a biological Baeyer-Villiger reaction with the formation of a lactone. This lactone product is unstable and susceptible to spontaneous ring opening); Pseudomonas putida, Pseudomonas putida C1 / ATCC 17453 [Ougham 1983]
- 2-oxocyclopentyl acetic acid + O2 + NADPH + H+ -> (6-oxotetrahydro-2H-pyran-2-yl)acetic acid + NADP+ + H2O; Pseudomonas putida [Leisch 2012]
- 2-oxocyclopentyl ethyl acetate + O2 + NADPH + H+ -> ethyl (6-oxotetrahydro-2H-pyran-2-yl)acetate + NADP+ + H2O; Pseudomonas putida [Leisch 2012]
- 3,5,5-trimethyl-2-cyclohexen-1-one + O2 + NADPH + H+ -> ? + NADP+ + H2O (22% conversion); Pseudomonas putida, Pseudomonas putida NCIMB 10007 [Kadow 2012]
- 3-methyl-2-cyclohexen-1-one + O2 + NADPH + H+ -> ? + NADP+ + H2O (13% conversion); Pseudomonas putida, Pseudomonas putida NCIMB 10007 [Kadow 2012]
- 3-methyl-2-cyclopenten-1-one + O2 + NADPH + H+ -> ? + NADP+ + H2O (13% conversion); Pseudomonas putida [Kadow 2012]
- 4-methylcyclohexanone + O2 + NADPH + H+ -> 5-methyloxepan-2-one + NADP+ + H2O; Pseudomonas putida [Leisch 2012]
- [(1R)-2,2,3-trimethyl-5-oxocyclopent-3-enyl]acetyl-CoA + O2 + NADPH + H+ -> [(2R)-3,3,4-trimethyl-6-oxo-3,6-dihydro-1H-pyran-2-yl]acetyl-CoA + NADP+ + H2O (product: mass spectral analysis of the methyl ester of the product confirmes the insertion of a single oxygen atom); Pseudomonas putida, Pseudomonas putida C1 / ATCC 17453 [Ougham 1983]
- bicyclo[3.2.0]hept-2-en-6-one + O2 + NADPH + H+ -> ? + NADP+ + H2O (product: products are a mixture of normal to abnormal lactone at a ratio of 3:1); Pseudomonas putida [Leisch 2012]
- cyclobutanone + O2 + NADPH + H+ -> ? + NADP+ + H2O; Pseudomonas putida [Kadow 2012]
- norcamphor + O2 + NADPH + H+ -> ? + NADP+ + H2O; Pseudomonas putida [Kadow 2012]

Cofactors:
- FAD; Pseudomonas putida [Kadow 2012]
- FAD (Crystallization data. With the exception of the O2' atom of ribose and the C-8 and N-9 atoms of adenine, the FAD cofactor is completely buried and inaccessible to the solvent); Pseudomonas putida [Leisch 2012]
- FAD (one molecule per enzyme molecule); Pseudomonas putida [Ougham 1983]
- FAD (single molecule of FAD per dimer); Pseudomonas putida [Ougham 1983]
- NADPH (specific for); Pseudomonas putida [Ougham 1983]
- NADPH (specific for NADPH); Pseudomonas putida [Ougham 1983]

Metals and ions:
- protein contains less than 0.1 atom of Fe per molecule; Pseudomonas putida [Ougham 1983]
- the enzyme contains no iron; Pseudomonas putida [Ougham 1983]

KM:
- 0.018 mM for 2-oxo-DELTA3-4,5,5-trimethylcyclopentenylacetyl-CoA (pH 9.0, temperature not specified in the publication); Pseudomonas putida [Leisch 2012]
- 0.028 mM for (+-)-cis-bicyclo[3.2.0]hept-2-en-6-one (pH 9.0, 20°C); Pseudomonas putida [Kadow 2012]
- 0.03 mM for 2-n-hexylcyclopentanone (pH 9.0, temperature not specified in the publication); Pseudomonas putida [Leisch 2012]
- 0.127 mM for Cyclobutanone (pH 9.0, 20°C); Pseudomonas putida [Kadow 2012]
- 0.16 mM for 2-methylcyclohexanone (pH 9.0, temperature not specified in the publication); Pseudomonas putida [Leisch 2012]
- 0.31 mM for 2-oxocyclopentyl ethyl acetate (pH 9.0, temperature not specified in the publication); Pseudomonas putida [Leisch 2012]
- 0.6 mM for 2-n-hexylcyclopentanone (pH 9.0, temperature not specified in the publication); Pseudomonas putida [Leisch 2012]
- 1.4 mM for 4-methylcyclohexanone (pH 9.0, temperature not specified in the publication); Pseudomonas putida [Leisch 2012]

kcat:
- 0.11 s-1 for 2-oxocyclopentyl acetic acid (pH 9.0, temperature not specified in the publication); Pseudomonas putida [Leisch 2012]
- 0.13 s-1 for 2-oxo-DELTA3-4,5,5-trimethylcyclopentenylacetic acid (pH 9.0, temperature not specified in the publication); Pseudomonas putida [Leisch 2012]
- 0.9 s-1 for 2-methylcyclohexanone (pH 9.0, temperature not specified in the publication); Pseudomonas putida [Leisch 2012]
- 1.8 s-1 for 2-n-hexylcyclopentanone (pH 9.0, temperature not specified in the publication); Pseudomonas putida [Leisch 2012]
- 13.6 s-1 for 2-n-hexylcyclopentanone (pH 9.0, temperature not specified in the publication); Pseudomonas putida [Leisch 2012]
- 4.8 s-1 for 2-oxo-DELTA3-4,5,5-trimethylcyclopentenylacetyl-CoA (pH 9.0, temperature not specified in the publication); Pseudomonas putida [Leisch 2012]
- 5.6 s-1 for 4-methylcyclohexanone (pH 9.0, temperature not specified in the publication); Pseudomonas putida [Leisch 2012]
- 6.9 s-1 for 2-oxocyclopentyl ethyl acetate (pH 9.0, temperature not specified in the publication); Pseudomonas putida [Leisch 2012]

kcat/KM:
- 14.7 mM-1 s-1 for Cyclobutanone (pH 9.0, 20°C); Pseudomonas putida [Kadow 2012]
- 22 mM-1 s-1 for 2-oxocyclopentyl ethyl acetate (pH 9.0, temperature not specified in the publication); Pseudomonas putida [Leisch 2012]
- 270 mM-1 s-1 for 2-oxo-DELTA3-4,5,5-trimethylcyclopentenylacetyl-CoA (pH 9.0, temperature not specified in the publication); Pseudomonas putida [Leisch 2012]
- 3 mM-1 s-1 for 2-n-hexylcyclopentanone (pH 9.0, temperature not specified in the publication); Pseudomonas putida [Leisch 2012]
- 4 mM-1 s-1 for 4-methylcyclohexanone (pH 9.0, temperature not specified in the publication); Pseudomonas putida [Leisch 2012]
- 430 mM-1 s-1 for 2-n-hexylcyclopentanone (pH 9.0, temperature not specified in the publication); Pseudomonas putida [Leisch 2012]
- 49.3 mM-1 s-1 for (+-)-cis-bicyclo[3.2.0]hept-2-en-6-one (pH 9.0, 20°C); Pseudomonas putida [Kadow 2012]
- 5.5 mM-1 s-1 for 2-methylcyclohexanone (pH 9.0, temperature not specified in the publication); Pseudomonas putida [Leisch 2012]

Specific activity:
- 2.68 µmol/min/mg (purified enzyme, pH 9.0, 30°C); Pseudomonas putida [Ougham 1983]
- 2200 µmol/min/mg (pH 9.0, 20°C); Pseudomonas putida [Kadow 2012]

Function:
- metabolism (the enzyme catalyzes a step in the (+)-camphor catabolism. Metabolism of the first ring cleavage intermediate, 2-oxo-DELTA3-4,5,5-trimethylcyclopentenylacetic acid, occurs through the sequential action of two inducible enzymes, a coenzyme A ester synthetase, EC 6.2.1.38, and the monooxygenase); Pseudomonas putida [Ougham 1983]

Expression:
- up-regulated (enzyme is induced by growth with (+)-camphor or 2-oxo-DELTA3-4,5,5-trimethylcyclopentenylacetic acid, but undetectable in extracts of octanoate- and succinate-grown cells); Pseudomonas putida [Ougham 1983]
- up-regulated (the enzyme is induced by cell growth on (+)-camphor as carbon source); Pseudomonas putida [Ougham 1983]

Source tissue:
- culture condition:(+)-camphor-grown cell (inducible enzyme, no or poor activity in succinate- and octanoate-grown cells); Pseudomonas putida [Ougham 1983]

Variants:
- the ability to grow on (+)-camphor is transferred to a recipient strain, Pseudomonas putida PaW340, which is a streptomycin-resistant tryptophan auxotroph that is derived from Pseudomonas putida (arvilla) mt-2; Pseudomonas putida [Ougham 1983]

Subunits:
- x * 60000, SDS-PAGE, x * 63500, calculated, both for His-tagged protein; Pseudomonas putida [Kadow 2012]
- dimer (2 * 56000, SDS-PAGE); Pseudomonas putida [Ougham 1983]
- dimer (x * 62000, SDS-PAGE, x * 61480, calculated); Pseudomonas putida [Leisch 2012]
- homodimer; Pseudomonas putida [Ougham 1983]

Molecular weight:
- 106000 Da (analytical sedimentation centrifugation); Pseudomonas putida [Ougham 1983]
- 106000 Da (gel filtration); Pseudomonas putida [Ougham 1983]
- 118000 Da (gel filtration); Pseudomonas putida [Leisch 2012]
- 56000 Da (2 * 56000, SDS-PAGE); Pseudomonas putida [Ougham 1983]
- 60000 Da (x * 60000, SDS-PAGE, x * 63500, calculated, both for His-tagged protein); Pseudomonas putida [Kadow 2012]
- 61480 Da (x * 62000, SDS-PAGE, x * 61480, calculated); Pseudomonas putida [Leisch 2012]
- 62000 Da (x * 62000, SDS-PAGE, x * 61480, calculated); Pseudomonas putida [Leisch 2012]
- 63500 Da (x * 60000, SDS-PAGE, x * 63500, calculated, both for His-tagged protein); Pseudomonas putida [Kadow 2012]

pH optimum:
- 8.5; Pseudomonas putida [Leisch 2012]
- 9; Pseudomonas putida [Kadow 2012, Ougham 1983]
- 9 (assay at); Pseudomonas putida [Ougham 1983]

Temperature optimum:
- 23 °C; Pseudomonas putida [Kadow 2012]
- 30 °C (assay at); Pseudomonas putida [Ougham 1983]

Thermal stability:
- 20 °C (half-life 196 min); Pseudomonas putida [Kadow 2012]
- 25 °C (half-life 43 min); Pseudomonas putida [Kadow 2012]
- 30 °C (half-life 9 min); Pseudomonas putida [Kadow 2012]
- 35 °C (stable up to); Pseudomonas putida [Leisch 2012]
- 40 °C (half-life 3.8 min); Pseudomonas putida [Leisch 2012]
- 45 °C (half-life below 0.4 min); Pseudomonas putida [Leisch 2012]

Storage:
- 4°C, 24 h, 50% loss of activity; Pseudomonas putida [Kadow 2012]

Crystal structure:
- in complex with flavin adenine dinucleotide at a 1.95 A resolution as well as with bound FAD and NADP+ at a 2.0 A resolution. Crystal forms reveal a conformational plasticity of several loop regions; Pseudomonas putida [Leisch 2012]

Cloning:
- expression in Escherichia coli; Pseudomonas putida [Leisch 2012, Kadow 2012]

Purification:
- native enzyme 84fold to homogeneity by ammonium sulfate fractionation, anion exchange chromatography, gel filtration, again ammonium sulfate fractionation, and affinity chromatography; Pseudomonas putida [Ougham 1983]
- recombinant enzyme; Pseudomonas putida [Kadow 2012]
- recombinant protein; Pseudomonas putida [Leisch 2012]

Names used:
- 2-oxo-DELTA3-4,5,5-trimethylcyclopentenyl-acetyl-CoA monooxygenase; Pseudomonas putida [Ougham 1983]
- OTEMO; Pseudomonas putida [Leisch 2012]

References:
[Leisch 2012] Leisch, H.; Shi, R.; Grosse, S.; Morley, K.; Bergeron, H.; Cygler, M.; Iwaki, H.; Hasegawa, Y.; Lau, P.C. Cloning, Baeyer-Villiger biooxidations, and structures of the camphor pathway 2-oxo-DELTA3-4,5,5-trimethylcyclopentenylacetyl-coenzyme A monooxygenase of Pseudomonas putida ATCC 17453 (2012), Appl. Environ. Microbiol., 78, 2200-2212.
[Kadow 2012] Kadow, M.; Loschinski, K.; Sass, S.; Schmidt, M.; Bornscheuer, U. Completing the series of BVMOs involved in camphor metabolism of Pseudomonas putida NCIMB 10007 by identification of the two missing genes, their functional expression in E. coli, and biochemical characterization (2012), Appl. Microbiol. Biotechnol., 96, 419-429.
[Ougham 1983] Ougham, H.; Taylor, D.; Trudgill, P. Camphor revisited: Involvement of a unique monooxygenase in metabolism of 2-oxo-DELTA3-4,5,5-trimethylcyclopentenylacetic acid by Pseudomonas putida (1983), J. Bacteriol., 153, 140-152.